# 1-hydroxy-2-naphthoate 1,2-dioxygenase
EC 1.13.11.38
Class: Oxidoreductases > Acting on single donors with incorporation of molecular oxygen (oxygenases) > With incorporation of two atoms of oxygen
Systematic name: 1-hydroxy-2-naphthoate:oxygen 1,2-oxidoreductase (ring-opening)
Also called: 1-hydroxy-2-naphthoate dioxygenase; 1-hydroxy-2-naphthoate-degrading enzyme; 1-hydroxy-2-naphthoic acid dioxygenase; 1-hydroxy-2-naphthoate:oxygen 1,2-oxidoreductase (decyclizing)

[Reaction]
* 1-hydroxy-2-naphthoate + O2 = (3Z)-4-(2-carboxyphenyl)-2-oxobut-3-enoate

[Reactions in KEGG]
* 1-Hydroxy-2-naphthoate + Oxygen <=> (3E)-4-(2-Carboxyphenyl)-2-oxobut-3-enoate (R03466)
* 1-Hydroxy-2-naphthoate + Oxygen <=> (3Z)-4-(2-Carboxyphenyl)-2-oxobut-3-enoate (R07657)

[Substrates]
* 1-hydroxy-2-naphthoate; O2

[Products]
* (3Z)-4-(2-carboxyphenyl)-2-oxobut-3-enoate

[Pathways]
* Polycyclic aromatic hydrocarbon degradation (map00624)
* Microbial metabolism in diverse environments (map01120)

[Comment]
* Requires Fe2+. Involved, with EC 4.1.2.34 4-(2-carboxyphenyl)-2-oxobut-3-enoate aldolase, in the metabolism of phenanthrene in bacteria.

[Orthologs]
* 1-hydroxy-2-naphthoate dioxygenase (phdI, K11948)

[History]
* EC 1.13.11.38 created 1989

[References]
* Barnsley EA. Phthalate pathway of phenanthrene metabolism: formation of 2'-carboxybenzalpyruvate. J Bacteriol 154:113-7 (1983) PMID:6833175
